Polycomb repressive complex 1, RING1-PCGF2-CBX2-PHC3 variant
Organism: Homo sapiens
Complex Portal accession: CPX-2480
Also called: Canonical PRC1 complex; cPRC1.2 complex; RING1A-PCGF2-CBX2-PHC3 complex

E3 ubiquitin-protein ligase that acts as a transcriptional repressor by mediating the monoubiquitination of Lys-119 of histone H2A, compacting chromatin, stalling RNA polymerase II and transcriptionally silencing genes critical for development. CBX2 stably binds to mitotic chromosomes, recruiting the canonical PRC1 components and this may be involved in chromosomal segregation and instability. CBX2 may recognize H3K27me3 in the chromatin but this may not be the main driver of its interaction with chromatin.

Properties: The RING1 and PCGF component associate through extensive contacts between partially hydrophilic surfaces of their RING fingers, forming a heterodimeric RING ubiquitin ligase. The Ub-like motif in RING1 binds the CBX protein. Ub-like motifs of PCGF2/4 proteins bind PHC family members. PRC1 aggregates may form in a cooperativity-driven, hierarchical manner, for example through heterodimerization of RING1-RING2. MBT domain (IPR004092) proteins are often found associated with these complexes.

Gene Ontology: heterochromatin formation (GO:0031507); chromatin (GO:0000785); PRC1 complex (GO:0035102); negative regulation of DNA-templated transcription (GO:0045892); histone ubiquitin ligase activity (H2A-K119 specific) (GO:0140862)

Components:
- PCGF2 (Polycomb group RING finger protein 2, UniProt P35227)
- RING1 (E3 ubiquitin-protein ligase RING1, UniProt Q06587)
- CBX2 (Chromobox protein homolog 2, UniProt Q14781)
- PHC3 (Polyhomeotic-like protein 3, UniProt Q8NDX5)

EC: 2.3.2.27
Evidence: biological system reconstruction evidence based on inference from background scientific knowledge used in manual assertion (ECO:0005547)
References: PMID 22325352, PMID 28087428, PMID 34680880, PMID 34009336